Equation: 2-methylpropanal oxime + S-adenosyl-L-methionine = 2-methylpropanal O-methyloxime + S-adenosyl-L-homocysteine + H(+)
Left side:
- 2-methylpropanal oxime: CHEBI:17502; formula C4H9NO, charge 0; SMILES CC(C)C=NO
- S-adenosyl-L-methionine [S-adenosyl-L-methionine zwitterion]: CHEBI:59789; formula C15H23N6O5S, charge 1; SMILES C[S+](CC[C@H]([NH3+])C(=O)[O-])C[C@H]1O[C@@H](n2cnc3c(N)ncnc32)[C@H](O)[C@@H]1O
Right side:
- 2-methylpropanal O-methyloxime: CHEBI:16616; formula C5H11NO, charge 0; SMILES CON=CC(C)C
- S-adenosyl-L-homocysteine [S-adenosyl-L-homocysteine zwitterion]: CHEBI:57856; formula C14H20N6O5S, charge 0; SMILES Nc1ncnc2c1ncn2[C@@H]1O[C@H](CSCC[C@H]([NH3+])C(=O)[O-])[C@@H](O)[C@H]1O
- H(+) [hydron]: CHEBI:15378; formula H, charge 1; SMILES [H+]
Reaction SMILES (left to right): [H]C(=NO)C(C)C.C[S+](CC[C@H]([NH3+])C(=O)[O-])C[C@H]1O[C@@H](N2C=NC3=C2N=CN=C3N)[C@H](O)[C@@H]1O>>[H]C(=NOC)C(C)C.NC1=NC=NC2=C1N=CN2[C@@H]1O[C@H](CSCC[C@H]([NH3+])C(=O)[O-])[C@@H](O)[C@H]1O.[H+]
Status: approved, chemically balanced.

Literature: PMID:3977861

Enzyme classification: EC 2.1.1.91, isobutyraldoxime O-methyltransferase
Gene Ontology function: GO:0030763 isobutyraldoxime O-methyltransferase activity
Cross-references: MetaCyc ISOBUTYRALDOXIME-O-METHYLTRANSFERASE-RXN; KEGG R04169
Rhea entry RHEA:10996.
